Escherichia coli serotype O:104 O antigen biosynthesis

Organisms with evidence: Bacillus subtilis subsp. subtilis str. 168, Escherichia coli str. K-12 substr. MG1655, Staphylococcus aureus, Bacillus spizizenii str. W23, Escherichia coli, Escherichia coli O157:H7, Escherichia coli O104
Source: MetaCyc
The source copy stores no step order; order and directions below are inferred from shared metabolites.

Reaction steps:
1. UDP-N-acetyl-α-D-glucosamine + di-trans,octa-cis-undecaprenyl phosphate => N-acetyl-α-D-glucosaminyldiphospho-ditrans,octacis-undecaprenol + UMP (EC 2.7.8.33; GLCNACPTRANS-RXN)
   enzyme: UDP-N-acetylglucosamine—undecaprenyl-phosphate N-acetylglucosaminephosphotransferase [Bacillus subtilis], encoded by tagO (BSU35530); inhibited by a tunicamycin; located in plasma membrane (sensu Gram-positive Bacteria)
   enzyme: UDP-N-acetylglucosamine—undecaprenyl-phosphate N-acetylglucosaminephosphotransferase [Escherichia coli], encoded by rfe (b3784); cofactors: Mg2+; activated by CHAPS; inhibited by a tunicamycin; located in inner membrane (sensu Gram-negative Bacteria), cell wall (sensu Gram-negative Bacteria)
   enzyme: UDP-N-acetylglucosamine—undecaprenyl-phosphate N-acetylglucosaminephosphotransferase [Staphylococcus aureus], encoded by tarO (X5EH87); inhibited by a tunicamycin
   enzyme: undecaprenyl-phosphate N-acetylglucosaminyl 1-phosphate transferase [Bacillus subtilis], encoded by tarO (Q3V4K4); inhibited by a tunicamycin
   enzyme: UDP-N-acetylglucosamine—undecaprenyl-phosphate N-acetylglucosaminephosphotransferase, gene not recorded
   enzyme: UDP-N-acetylglucosamine-undecaprenyl-phosphate N-acetylglucosaminephosphotransferase [Escherichia coli], encoded by wecA
2. N-acetyl-α-D-glucosaminyldiphospho-ditrans,octacis-undecaprenol => N-acetyl-α-D-galactosaminyldiphospho-ditrans,octacis-undecaprenol (EC 5.1.3.26; RXN-14572)
   enzyme: N-acetyl-α-D-glucosaminyl-diphospho-ditrans,octacis-undecaprenol 4-epimerase [Escherichia coli], encoded by gnu (Q4KXC7), gnu (Z3206)
3. UDP-α-D-galactose + N-acetyl-α-D-galactosaminyldiphospho-ditrans,octacis-undecaprenol => β-D-galactosyl-(1→3)-N-acetyl-α-D-galactosaminyl-diphospho-ditrans,octacis-undecaprenol + UDP + H+ (EC 2.4.1.M15; RXN-15659)
   enzyme: undecaprenyldiphospho-N-acetylgalactosamine 3-β-galactosyltransferase [Escherichia coli O104], encoded by wbwC (Q93NP5); cofactors: Mn2+
4. CMP-N-acetyl-β-neuraminate + β-D-galactosyl-(1→3)-N-acetyl-α-D-galactosaminyl-diphospho-ditrans,octacis-undecaprenol => CMP + alpha-Neu5Ac-(2->3)-beta-D-Gal-(1->3)-alpha-D-GalNAc-PP-Und + H+ (EC 2.4.1.-; RXN-21907)
   enzyme: CMP-Neu5Ac:beta-D-Gal-(1,3)-alpha-D-GalNAc-PP-Und alpha-(2,3)-sialyltransferase, gene not recorded
5. UDP-α-D-galactose + alpha-Neu5Ac-(2->3)-beta-D-Gal-(1->3)-alpha-D-GalNAc-PP-Und => alpha-D-Gal-(1->4)-alpha-Neu5Ac-(2->3)-beta-D-galactosyl-(1->3)-N-acetyl-alpha-D-galactosaminyl-PP-Und + UDP + H+ (EC 2.4.1.-; RXN-22073)
   enzyme: UDP-galactose:alpha-Neu5Ac-(2,3)-beta-D-Gal-(1,3)-alpha-D-GalNAc-PP-Und alpha-(1,4)-galactosyltransferase, gene not recorded
6. alpha-D-Gal-(1->4)-alpha-Neu5Ac-(2->3)-beta-D-galactosyl-(1->3)-N-acetyl-alpha-D-galactosaminyl-PP-Und + H+ [out] => alpha-D-Gal-(1->4)-alpha-Neu5Ac-(2->3)-beta-D-galactosyl-(1->3)-N-acetyl-alpha-D-galactosaminyl-PP-Und [out] + H+ (TRANS-RXN-443)
   enzyme: Escherichia coli O:104 antigen repeat unit flippase, gene not recorded
7. 2 acetyl-CoA + alpha-D-Gal-(1->4)-alpha-Neu5Ac-(2->3)-beta-D-galactosyl-(1->3)-N-acetyl-alpha-D-galactosaminyl-PP-Und => alpha-D-Gal-(1->4)-alpha-Neu5,7,9Ac3-(2->3)-beta-D-galactosyl-(1->3)-N-acetyl-alpha-D-galactosaminyl-PP-Und + 2 coenzyme A (EC 2.3.1.-; RXN-22075)
   enzyme: sialate O-acetyltransferase, gene not recorded
   follows step 5
8. 2 alpha-D-Gal-(1->4)-alpha-Neu5,7,9Ac3-(2->3)-beta-D-galactosyl-(1->3)-N-acetyl-alpha-D-galactosaminyl-PP-Und => Escherichia coli serotype O:104 O antigen + di-trans,octa-cis-undecaprenyl diphosphate + H+ (EC 2.4.99.-; RXN-22074)
   enzyme: Escherichia coli O:104 antigen polymerase, gene not recorded

Genes (6): tagO, rfe, tarO, wecA, gnu, wbwC

Identifier: PWY-7530
Pathway class: O-Antigen Biosynthesis
Expected taxonomic range: Gammaproteobacteria
